MNXR163638: UDP-N-acetyl-alpha-D-glucosamine:trans,octacis-decaprenyl-phosphate N-acetylglucosaminephosphotransferase

Reaction: GlcNAc-pyrophosphoryldecaprenol + UMP = Decaprenol phosphate + UDP-N-acetyl-D-glucosamine
Not balanced or not checked.
EC numbers: 2.7.8.35 (UDP-N-acetylglucosamine--decaprenyl-phosphate N-acetylglucosaminephosphotransferase)

The same reaction in each source database:
- KEGG R12075 (UDP-N-acetyl-alpha-D-glucosamine:trans,octacis-decaprenyl-phosphate N-acetylglucosaminephosphotransferase): UDP-N-acetyl-D-glucosamine + Decaprenol phosphate <=> UMP + GlcNAc-pyrophosphoryldecaprenol
